Transport, Outer Membrane in Escherichia coli B str. REL606
Subsystem of iECB_1328, a genome-scale metabolic model of Escherichia coli B str. REL606. It holds 47 reactions and 25 genes.

- 1,4-alpha-D-glucan [extracellular space] -> 1,4-alpha-D-glucan [periplasm]. 1,4-alpha-D-glucan transport via diffusion (extracellular to periplasm) irreversible (EC 2.4.1.161), encoded by lamB. MetaNetX MNXR94694.
- N-Acetylneuraminate [extracellular space] <-> N-Acetylneuraminate [periplasm]. N-acetylneuraminate transport via diffusion (extracellular to periplasm), encoded by yjhA or ompF or ompC. Rhea 28994, 28993; MetaNetX MNXR95292.
- Adenosine [extracellular space] <-> Adenosine [periplasm]. Adenosine transport via diffusion (extracellular to periplasm), encoded by tsx. MetaNetX MNXR95460.
- Adenosylcobalamin [extracellular space] + H+ [periplasm] -> Adenosylcobalamin [periplasm] + H+ [cytosol]. Adenosylcobalimin transport via ton system (extermal), encoded by btuB and (tonB and exbD and exbB). MetaNetX MNXR95472.
- Aerobactin minus Fe3 [periplasm] + H+ [periplasm] -> Aerobactin minus Fe3 [extracellular space] + H+ [cytosol]. Aerobactin secretion (to extracellular), no gene assigned. MetaNetX MNXR95929.
- Aerobactin [extracellular space] + H+ [periplasm] -> Aerobactin [periplasm] + H+ [cytosol]. Aerobactin transport via ton system (extracellular), no gene assigned. MetaNetX MNXR95930.
- Cobinamide [extracellular space] + H+ [periplasm] -> Cobinamide [periplasm] + H+ [cytosol]. Cobinamide transport via ton system (extermal), encoded by btuB and (tonB and exbD and exbB). MetaNetX MNXR96468.
- Cob(I)alamin [extracellular space] + H+ [periplasm] -> Cob(I)alamin [periplasm] + H+ [cytosol]. Cob(1)alamin transport via ton system (extermal), encoded by btuB and (tonB and exbD and exbB). MetaNetX MNXR96472.
- Chloramphenicol [periplasm] + H+ [periplasm] -> Chloramphenicol [extracellular space] + H+ [cytosol]. Chloramphenicol transport via TolC system, encoded by acrA and acrD and tolC. MetaNetX MNXR96809.
- Coprogen [extracellular space] + H+ [periplasm] -> Coprogen [periplasm] + H+ [cytosol]. Coprogen transport via ton system (extracellular), encoded by fhuE and (tonB and exbD and exbB). MetaNetX MNXR96875.
- Cu+ [cytosol] + H+ [extracellular space] -> Cu+ [extracellular space] + H+ [cytosol]. Copper transport out via proton antiport, encoded by cusC and ylcC and cusB and cusA. MetaNetX MNXR96953.
- Deoxyadenosine [extracellular space] <-> Deoxyadenosine [periplasm]. Deoxyadenosine transport via diffusion (extracellular to periplasm), encoded by tsx. MetaNetX MNXR97081.
- Doxorubicin [periplasm] + H+ [periplasm] -> Doxorubicin [extracellular space] + H+ [cytosol]. Doxorubicin transport via TolC system, encoded by acrA and acrD and tolC. MetaNetX MNXR97761.
- Deoxyuridine [extracellular space] <-> Deoxyuridine [periplasm]. Deoxyuridine transport via diffusion (extracellular to periplasm), encoded by tsx. MetaNetX MNXR97819.
- Deoxycytidine [extracellular space] <-> Deoxycytidine [periplasm]. Deoxycytidine transport via diffusion (extracellular to periplasm), encoded by tsx. MetaNetX MNXR97208.
- Dodecanoate (n-C12:0) [extracellular space] -> Dodecanoate (n-C12:0) [periplasm]. Fatty acid (dodecanoate) transport via facilitated irreversible diffusion (extracellular to periplasm), encoded by fadL. MetaNetX MNXR97211.
- Ferrichrome [extracellular space] + H+ [periplasm] -> Ferrichrome [periplasm] + H+ [cytosol]. Ferrichrome transport via ton system (extracellular), encoded by fhuA and (tonB and exbD and exbB). MetaNetX MNXR99537.
- Fe(III)dicitrate [extracellular space] + H+ [periplasm] -> Fe(III)dicitrate [periplasm] + H+ [cytosol]. Ferric-dicitrate transport via ton system (extracellular), encoded by fecA and (tonB and exbD and exbB). MetaNetX MNXR99509.
- Ferric 2,3-dihydroxybenzoylserine [extracellular space] + H+ [periplasm] -> Ferric 2,3-dihydroxybenzoylserine [periplasm] + H+ [cytosol]. Ferric 2,3-dihydroxybenzoylserine transport via ton system (extracellular), encoded by (ybiL and (tonB and exbD and exbB)) or (cirA and (tonB and exbD and exbB)). MetaNetX MNXR99512.
- Fe-enterobactin [extracellular space] + H+ [periplasm] -> Fe-enterobactin [periplasm] + H+ [cytosol]. Fe-enterobactin transport via ton system (extracellular), encoded by fepA and (tonB and exbD and exbB). MetaNetX MNXR99549.
- Fe(III)hydroxamate [extracellular space] + H+ [periplasm] -> Fe(III)hydroxamate [periplasm] + H+ [cytosol]. Fe(III)hydroxamine transport via ton system (extracellular), encoded by fhuA and (tonB and exbD and exbB). MetaNetX MNXR99521.
- Generic ferrioxamine-Fe-III [extracellular space] + H+ [periplasm] -> Generic ferrioxamine-Fe-III [periplasm] + H+ [cytosol]. Ferroxamine transport via ton system (extracellular), encoded by fhuA and (tonB and exbD and exbB). MetaNetX MNXR143102.
- Fusidic acid [periplasm] + H+ [periplasm] -> Fusidic acid [extracellular space] + H+ [cytosol]. Fusidic acid transport via TolC system, encoded by acrA and acrD and tolC. MetaNetX MNXR99718.
- D-Glucose [extracellular space] -> D-Glucose [periplasm]. Glucose transport via diffusion (extracellular to periplasm), encoded by lamB. MetaNetX MNXR100188.
- Hexadecanoate (n-C16:0) [extracellular space] -> Hexadecanoate (n-C16:0) [periplasm]. Hexadecanoate transport via facilitated irreversible diffusion (extracellular to periplasm), encoded by fadL. Rhea 45257, 45256; MetaNetX MNXR99101.
- Guanine [extracellular space] <-> Guanine [periplasm]. Guanine transport via diffusion (extracellular to periplasm), encoded by tsx. MetaNetX MNXR100465.
- Hexadecenoate (n-C16:1) [extracellular space] -> Hexadecenoate (n-C16:1) [periplasm]. Hexadecenoate transport via facilitated irreversible diffusion (extracellular to periplasm), encoded by fadL. MetaNetX MNXR99102.
- Inosine [extracellular space] <-> Inosine [periplasm]. Inosine transport via diffusion (extracellular to periplasm), encoded by tsx. MetaNetX MNXR100849.
- Maltohexaose [extracellular space] -> Maltohexaose [periplasm]. Maltohexaose transport via diffusion (extracellular to periplasm) irreversible, encoded by lamB. MetaNetX MNXR101354.
- Maltopentaose [extracellular space] -> Maltopentaose [periplasm]. MaltopentaoseMaltotriose transport via diffusion (extracellular to periplasm) irreversible, encoded by lamB. MetaNetX MNXR101356.
- Maltotriose [extracellular space] -> Maltotriose [periplasm]. Maltotriose transport via diffusion (extracellular to periplasm) irreversible, encoded by lamB. MetaNetX MNXR101359.
- Maltotetraose [extracellular space] -> Maltotetraose [periplasm]. MaltotetraoseMaltotriose transport via diffusion (extracellular to periplasm) irreversible, encoded by lamB. MetaNetX MNXR101361.
- Maltose [extracellular space] -> Maltose [periplasm]. MaltoseMaltotriose transport via diffusion (extracellular to periplasm) irreversible, encoded by lamB. Rhea 33173, 33172; MetaNetX MNXR101364.
- H+ [periplasm] + Minocycline [periplasm] -> H+ [cytosol] + Minocycline [extracellular space]. Minocycline transport via TolC system, encoded by acrA and acrD and tolC. MetaNetX MNXR101583.
- Myo-Inositol hexakisphosphate [extracellular space] -> Myo-Inositol hexakisphosphate [periplasm]. Myo-inositol phosphate transport via diffusion (extracellular to periplasm), no gene assigned. MetaNetX MNXR101585.
- Octadecanoate (n-C18:0) [extracellular space] -> Octadecanoate (n-C18:0) [periplasm]. Octadecanoate transport via facilitated irreversible diffusion (extracellular to periplasm), encoded by fadL. Rhea 39807, 39808; MetaNetX MNXR99109.
- Octadecenoate (n-C18:1) [extracellular space] -> Octadecenoate (n-C18:1) [periplasm]. Octadecenoate (n-C18:1) transport via facilitated irreversible diffusion (extracellular to periplasm), encoded by fadL. Rhea 33658, 33655; MetaNetX MNXR99110.
- Protoheme [periplasm] -> Protoheme [extracellular space]. Protoheme transport irreversible out via diffusion (periplasm to extracellular), no gene assigned. MetaNetX MNXR102625.
- Tetradecanoate (n-C14:0) [extracellular space] -> Tetradecanoate (n-C14:0) [periplasm]. Tetradecanoate transport via facilitated irreversible diffusion (extracellular to periplasm), encoded by fadL. MetaNetX MNXR99092.
- Tetradecenoate (n-C14:1) [extracellular space] -> Tetradecenoate (n-C14:1) [periplasm]. Tetradecenoate transport via facilitated irreversible diffusion (extracellular to periplasm), encoded by fadL. MetaNetX MNXR99096.
- H+ [periplasm] + Tetracycline [periplasm] -> H+ [cytosol] + Tetracycline [extracellular space]. Tetracycline transport via TolC system, encoded by acrA and acrD and tolC. MetaNetX MNXR104977.
- Uridine [extracellular space] <-> Uridine [periplasm]. Uridine transport via diffusion (extracellular to periplasm), encoded by tsx. MetaNetX MNXR105165.
- 4-Hydroxyphenylacetate [extracellular space] <-> 4-Hydroxyphenylacetate [periplasm]. 4-hydroxyphenylacetate transport via diffusion (extracellular to periplasm), encoded by phoE or ompF or ompN or ompC. MetaNetX MNXR95054.
- Novobiocin [extracellular space] <-> Novobiocin [periplasm]. Novobiocin transport via diffusion (extracellular to periplasm), spontaneous (no gene). Rhea 35178, 35176; MetaNetX MNXR102008.
- H+ [periplasm] + Novobiocin [periplasm] -> H+ [cytosol] + Novobiocin [extracellular space]. Novobiocin transport via TolC system, encoded by acrA and acrD and tolC. MetaNetX MNXR102009.
- Rifampin [extracellular space] <-> Rifampin [periplasm]. Rifampin transport via diffusion (extracellular to periplasm), spontaneous (no gene). Rhea 35234, 35231; MetaNetX MNXR104014.
- H+ [periplasm] + Rifampin [periplasm] -> H+ [cytosol] + Rifampin [extracellular space]. Rifampin transport via TolC system, encoded by acrA and acrD and tolC. MetaNetX MNXR104015.